Sequoyitol (cpd02136) in ModelSEED biochemistry

formula C7H14O6, charge 0, mass 194.0; SMILES CO[C@H]1[C@H](O)[C@@H](O)[C@@H](O)[C@@H](O)[C@@H]1O; InChIKey DSCFFEYYQKSRSV-GWJPIIGYSA-N

Synonyms: (1R,2S,3r,4R,5S,6r)-6-methoxycyclohexane-1,2,3,4,5-pentol; 1D-5-O-methyl-myo-inositol; 1D-5-O-Methyl-myo-inositol; 5-O-methyl-myo-inositol; 5-O-Methyl-myo-inositol

KEGG C03365; MetaCyc 5-O-METHYL-MYO-INOSITOL; ChEBI 15975

Formed in:
- S-Adenosyl-L-methionine + L-Inositol <=> S-Adenosyl-homocysteine + H+ + Sequoyitol (rxn22532, EC 2.1.1.-)
Consumed in:
- NAD + Sequoyitol <=> NADH + H+ + D-5-O-Methyl-2,3,5/4,6-pentahydroxycyclohexanone (rxn02500, EC 1.1.1.143)
- Galactinol + Sequoyitol <=> L-Inositol + D-galactosylononitol (rxn24760, EC 2.4.1.-)